Transmembrane Acyl Transferease (TmAT) Superfamily (Transporter Classification Database)
============================================================

These acyltransferases usually have 9 or 10 TMSs.
9.B.97 - The Acyltransferase-3/Putative Acetyl-CoA Transporter (ATAT) Family
9.B.169 - The Integral Membrane Protein (8 -10 TMSs) YeiB or DUF418 (YeiB) Family